Network: Shigella IpaH4.5 to TNF-NFKB signaling pathway
KEGG network element N00943, Homo sapiens
Type: Pathogen

Definition:
IpaH4.5 -| RELA

Steps:
1) IpaH4.5 (ipaH4.5) inhibits RELA.

Perturbants:
- K23830 (IpaH4.5)  ipaH4.5; E3 ubiquitin-protein ligase IpaH4.5

Genes:
- RELA; RELA proto-oncogene, NF-kB subunit (GeneID 5970)

Network maps:
- TNF signaling (nt06516)
- Shigella (nt06182)

Pathways:
- Shigellosis (hsa05131)

Diseases:
- Shigellosis (H00299)

References:
- Wang F et al. Shigella flexneri T3SS effector IpaH4.5 modulates the host inflammatory response via interaction with NF-kappaB p65 protein. Cell Microbiol 15:474-85 (2013) doi:10.1111/cmi.12052
